EC 3.1.4.43: glycerophosphoinositol inositolphosphodiesterase

Reaction catalysed:
- sn-glycero-3-phospho-1D-myo-inositol + H2O = 1D-myo-inositol 1-phosphate + glycerol + H(+)
Other names: 1,2-cyclic-inositol-phosphate phosphodiesterase; 1-D-myo-inositol-1,2-cyclic-phosphate 2-inositolphosphohydrolase; D-inositol 1,2-cyclic phosphate 2-phosphohydrolase; D-myo-inositol 1,2-cyclic phosphate 2-phosphohydrolase; D-myo-inositol 1:2-cyclic phosphate 2-phosphohydrolase; inositol-1,2-cyclic-phosphate 2-inositolphosphohydrolase
Comments:
- This enzyme also hydrolyzes Ins(cyclic 1,2)P to Ins-1-P.
- Formerly EC 3.1.4.36.
Class: Hydrolases (EC 3.-.-.-) > Acting on ester bonds (EC 3.1.-.-) > Phosphoric diester hydrolases (EC 3.1.4.-)
Rhea reactions: sn-glycero-3-phospho-1D-myo-inositol + H2O = 1D-myo-inositol 1-phosphate + glycerol + H(+) (RHEA:14033)
Cofactors recorded on its proteins: Ca(2+) (2)

Swiss-Prot proteins (2 in 2 organisms):
- Homo sapiens (Human): GDPD2 (Q9HCC8)
- Mus musculus (Mouse): Gdpd2 (Q9ESM6)
